A compound

[Properties]
* Formula: C11H14NO4P
* Exact mass: 255.066
* Mol weight: 255.2069

This compound is 1-(Indol-3-yl)propanol 3-phosphate.
KEGG compound C04229
Also called: Indolepropanol phosphate

[Cross-references]
* CAS: 40716-80-1
* PubChem: 6899
* ChEBI: 28162
* PDB-CCD: IPL[PDBj]
* NIKKAJI: J736.823B
